# Alpha-2C adrenergic receptor (gene ADRA2C, UniProt P18825, HMDBP10771, locus 4p16); also called Alpha-2 adrenergic receptor subtype C4, Alpha-2C adrenoceptor, Alpha-2C adrenoreceptor, Alpha-2CAR

Organism: Homo sapiens
Location: Cell membrane; Multi-pass membrane protein
General function: Involved in G-protein coupled receptor protein signaling pathway
Specific function: Alpha-2 adrenergic receptors mediate the catecholamine- induced inhibition of adenylate cyclase through the action of G proteins
Domains: 7tm_1 (PF00001)

## Associated metabolites
Norepinephrine (PMID 17139284, 17016423, 1654268, 8590979, 17410123, 1980236, 18064417); Bethanidine (PMID 17139284, 17016423, 1962798, 2545383); Ziprasidone (PMID 17848919); Cabergoline (PMID 18691132, 10641988, 12388667); Ropinirole (PMID 18691132); Pramipexole (PMID 18691132, 10641988); Brimonidine (PMID 14610637, 11606316, 12670699, 16757535); Lisuride (PMID 18691132); Tizanidine (PMID 8930173); Apomorphine (PMID 18691132); Fenoldopam (PMID 17139284, 17016423, 7670737); Phenoxybenzamine (PMID 11395517); Doxepin (PMID 7855217); Pergolide (PMID 18691132, 10641988); Bromocriptine (PMID 20138024, 18691132, 10641988); Aripiprazole (PMID 17848919); Paliperidone (PMID 11132243); Yohimbine (PMID 12438517, 11226402, 16176444, 12591093, 12110610, 10611634); Methotrimeprazine (PMID 15701205, 2870716, 6149771); Methamphetamine (PMID 9551769, 15955613); Droxidopa (PMID 21173850, 18680204, 8590979); Xylometazoline (PMID 20030735)

## Gene Ontology
Component: cell part; membrane part; intrinsic to membrane; integral to membrane
Function: adrenergic receptor activity; g-protein coupled amine receptor activity; g-protein coupled receptor activity; alpha-adrenergic receptor activity; alpha2-adrenergic receptor activity; transmembrane receptor activity; receptor activity; signal transducer activity; molecular transducer activity
Process: g-protein coupled receptor protein signaling pathway; cell surface receptor linked signaling pathway; signaling pathway; signaling

## References
PMID 1849485, PMID 2842764, PMID 9371698, PMID 10801795, PMID 15319474